Pathway figure: Immunohistochemical analysis of Nuclear Factor-kappa B (NFKB) between follicular and plexiform ameloblastomas: A pilot study
Paper: Immunohistochemical analysis of Nuclear Factor-kappa B (NF-κB) between follicular and plexiform ameloblastomas: A pilot study. Muniapillai Sivakumar, et al. J Oral Maxillofac Pathol. 2020 Sep-Dec;24(3):466-471. PMC8083443, F1
Possible Homo sapiens genes, matched automatically to the figure's text: LEP, POR, LTA, LTB, BCR, SYK, LYN, CD14, TRAF3, LTBR, LAT, BLNK, MYC, TRADD, TIRAP, CYLD, DAO, XIAP, MPI

Caption: Nuclear factor-kappa B (NF-kappa B) is the generic name of a family of transcription factors that function as dimers and regulate genes involved in immunity, inflammation and cell survival. There are several pathways leading to NF-kappa B-activation. The canonical pathway is induced by tumour necrosis factor-alpha (TNF-alpha), interleukin-1 (IL-1) or byproducts of bacterial and viral infections. This pathway relies on IKK- mediated IkappaB-alpha phosphorylation on Ser32 and 36, leading to its degradation, which allows the p50/p65 NF-kappa B dimer to enter the nucleus and activate gene transcription. Atypical pathways are IKK-independent and rely on phosphorylation of IkappaB-alpha on Tyr42 or on Ser residues in IkappaB-alpha PEST domain. The non-canonical pathway is triggered by particular members of the TNFR superfamily, such as lymphotoxin-beta (LT-beta) or BAFF. It involves NIK and IKK-alpha-mediated p100 phosphorylation and processing to p52, resulting in nuclear translocation of p52/RelB heterodimers. [Copyright permission for KEGG (Kyoto Encyclopedia of Genes and Genomes) - map04064 NF-κB signalling pathway obtained from Kanehisa Laboratories, Japan. Ref.No-200501]
